Proposed kratom corynanthe-type MIA biosynthetic pathway from corynantheidine
Enzymatic epimerization of monoterpene indole alkaloids in kratom. Allwin McDonald, et al. Nat Chem Biol. 2025 Jul 16;22(2). PMC12441186, F6

Unknown or hypothesized transformations are depicted in gray
